Relations of Homo sapiens SPTBN4 in PhosphoSitePlus, through Pathway Commons

SPTBN4 has its phosphorylation controlled by CAMK2A [PMID 24719451, 34153319].